Organism: Pseudomonas aeruginosa PAO1
Location: Cytoplasmic Membrane
General function: generation of precursor metabolites and energy, transport, proton transport, oxidation-reduction process
Specific function: NAD(P)+ transhydrogenase activity

## Gene Ontology
Function: NAD(P)+ transhydrogenase activity
Process: generation of precursor metabolites and energy; transport; proton transport; oxidation-reduction process

Protein: putative NAD(P) transhydrogenase, subunit alpha part 1 (pntAA, PA0195)